large subunit ribosomal protein L23e
KEGG ortholog K02894
Symbol: RP-L23e, RPL23

Pathways
Ribosome (map03010)
Coronavirus disease - COVID-19 (map05171)

Functional classification
KEGG Orthology (KO) > Brite Hierarchies > Protein families: genetic information processing > Ribosome
Ribosome > Ribosomal proteins > Eukaryotes > Large subunit
Ribosomal proteins [br01610.html] > Ribosomal proteins in prokaryotes and eukaryotes

Genes in model organisms
Homo sapiens (human): RPL23
Mus musculus (house mouse): Rpl23
Drosophila melanogaster (fruit fly): RpL23
Caenorhabditis elegans (nematode): rpl-23
Saccharomyces cerevisiae (budding yeast): RPL23A, RPL23B
Arabidopsis thaliana (thale cress): AT1G04480, AT2G33370, emb2171
Rattus norvegicus (rat): 108350588, 134480573, Rpl23
Danio rerio (zebrafish): rpl23
Schizosaccharomyces pombe (fission yeast): rpl2302, rpl2301
Oryza sativa japonica (Japanese rice): 4331122, 4331562, 4348846

Cross-references
COG: COG0093
GO: 0022625

References
Herault Y et al. cDNA and predicted amino acid sequences of the human ribosomal protein genes rpS12 and rpL17. Nucleic Acids Res 19:4001 (1991) PMID:1861993
